MNXR199928: methylcytosine dioxygenase

Reaction: 2-oxoglutarate + a 5-methylcytosine in DNA + O2 = CO2 + succinate + a 5-hydroxymethylcytosine in DNA
Mass and charge balanced.
Compounds:
- 2-oxoglutarate (MNXM1368744; chebi:16810), C5H4O5, charge -2, SMILES O=C([O-])CCC(=O)C(=O)[O-]
- a 5-methylcytosine in DNA (MNXM729221; metacycM:5-Methylcytosine-DNA), C10H13N3O10P2*2, charge -2, SMILES [*]OP(=O)([O-])OC[C@H]1O[C@@H](N2C=C(C)C(N)=NC2=O)C[C@@H]1OP(=O)([O-])O[*]
- O2 (MNXM735438; chebi:15379), O2, charge 0, SMILES O=O
- CO2 (MNXM13; chebi:16526), CO2, charge 0, SMILES O=C=O
- succinate (MNXM25; chebi:30031), C4H4O4, charge -2, SMILES O=C([O-])CCC(=O)[O-]
- a 5-hydroxymethylcytosine in DNA (MNXM726898; metacycM:DNA-Hydroxymethyl-cytosines), C10H13N3O11P2*2, charge -2, SMILES [*]OP(=O)([O-])OC[C@H]1O[C@@H](N2C=C(CO)C(N)=NC2=O)C[C@@H]1OP(=O)([O-])O[*]
EC numbers: 1.14.11.80 (methylcytosine dioxygenase)

The same reaction in each source database:
- MetaCyc RXN-23268: a 5-methylcytosine in DNA + 2-oxoglutarate + dioxygen => a 5-hydroxymethylcytosine in DNA + succinate + CO2
